MNXR180630: [matodextrin has been excluded, C unbalanced]beta-amylase (BMY1) / 1,4-alpha-D-glucan maltohydrolase

Reaction: D-maltose (MNXM1106000) = Starch (MNXM725905) + H2O (WATER)
Not balanced or not checked.
EC numbers: 3.2.1.2 (beta-amylase)

The same reaction in each source database:
- ModelSEED rxn34305 ([matodextrin has been excluded, C unbalanced]beta-amylase (BMY1) / 1,4-alpha-D-glucan maltohydrolase; R_R02112N_p): H2O + Starch = Maltose
